The IL-33–ILC2–TLS axis in PDAC and colitis
Tertiary lymphoid structures: The touchstone for tumor immunotherapy. Lisha Zhou, et al. Acta Pharm Sin B. 2025 Nov;15(11). PMC12647994, F1

Mechanisms of the IL-33–ILC2–TLS axis in PDAC and colitis. Inflammatory signals in colitis and pancreatic ductal adenocarcinoma (PDAC) trigger the release of the alarmin IL-33 (①), which binds to ST2 on type 2 innate lymphoid cells (ILC2s), activating them (②). Activated ILC2s upregulate lymphotoxin (LT) and interact with LTβR + CD11b+ myeloid/stromal cells to initiate tertiary lymphoid structure (TLS) formation. KLRG1+ ILC2s proliferate and migrate from the intestinal niche to pancreatic tumors via the blood. Within tumors, CD11b+ cells express high LTβR and secrete TLS-inducing chemokines (CXCL13, CCL19) and adhesion molecules (Vcam1), recruiting CD3+ T cells, CD20+ B cells, BCL6+ germinal center B cells, and dendritic cells (③). This IL-33–ILC2–TLS pathway represents a novel mechanism of tumor-associated lymphoid neogenesis and a potential target for enhancing anti-tumor immunity in PDAC

Automatic matches of the figure's words to Homo sapiens gene names (unchecked): IL33, ST2, LTBR, CCL19, CXCL13, BCL6
